Pathway figure: Calcium Signaling Pathway (KEGG, Kanehisa Laboratory in Kyoto University, Japan) with vinclozolin altered genes indicated
Paper: ALTERATIONS IN THE DEVELOPING TESTIS TRANSCRIPTOME FOLLOWING EMBRYONIC VINCLOZOLIN EXPOSURE. Tracy M. Clement, et al. Reprod Toxicol. ;30(3):353-364. PMC2944409, F6
Text mining of the figure suggests these Homo sapiens genes: MCU, PPID, PLN, BCR, CD38

Caption: The Calcium Signaling Pathway (KEGG, Kanehisa Laboratory in Kyoto University, Japan) with vinclozolin altered genes indicated. Green boxes indicate genes which are present on the Affymetrix Rat 230-2.0 chip, white – not present on the chip, orange – up-regulated by vinclozolin, blue – down-regulated by vinclozolin. Each affected gene box divided on 3 parts: left part represent E13 gene list, central part – E14, and right part – E16 gene list.
